TRNA-queuosine biosynthesis in Clostridium beijerinckii (strain ATCC 51743 / NCIMB 8052) (Clostridium acetobutylicum)

Class: tRNA modification

Member: S-adenosylmethionine:tRNA ribosyltransferase-isomerase, gene queA (Cbei_1532), UniProt A6LTM8, EC 2.4.99.17
  7-aminomethyl-7-carbaguanosine(34) in tRNA + S-adenosyl-L-methionine = epoxyqueuosine(34) in tRNA + adenine + L-methionine + 2 H(+) [RHEA:32155]
  Location: Cytoplasm
  Evidence for the pathway: by sequence model
